MNXR123488: cis-delta11-3-oxo-C30:1-[acyl-carrier protein] reductase

Reaction: O-[S-(3R-hydroxy-11Z-triacontenoylpantetheine)-4'-phosphoryl]-L-serine residue + NADP(+) = O-[S-3-oxo-(11Z-triacontenoylpantetheine)-4'-phosphoryl]-L-serine residue + H(+) + NADPH
Mass and charge balanced.
Compounds:
- O-[S-(3R-hydroxy-11Z-triacontenoylpantetheine)-4'-phosphoryl]-L-serine residue (MNXM11072; chebi:87866), C44H81N3O10PS*2, charge -1, SMILES [*]N[C@@H](COP(=O)([O-])OCC(C)(C)[C@@H](O)C(=O)NCCC(=O)NCCSC(=O)C[C@H](O)CCCCCCC/C=C\CCCCCCCCCCCCCCCCCC)C([*])=O
- NADP(+) (MNXM5; chebi:58349), C21H25N7O17P3, charge -3, SMILES NC(=O)C1=CC=C[N+]([C@@H]2O[C@H](COP(=O)([O-])OP(=O)([O-])OC[C@H]3O[C@@H](N4C=NC5=C4N=CN=C5N)[C@H](OP(=O)([O-])[O-])[C@@H]3O)[C@@H](O)[C@H]2O)=C1
- O-[S-3-oxo-(11Z-triacontenoylpantetheine)-4'-phosphoryl]-L-serine residue (MNXM11073; chebi:87865), C44H79N3O10PS*2, charge -1, SMILES [*]N[C@@H](COP(=O)([O-])OCC(C)(C)[C@@H](O)C(=O)NCCC(=O)NCCSC(=O)CC(=O)CCCCCCC/C=C\CCCCCCCCCCCCCCCCCC)C([*])=O
- H(+) (MNXM1; mnx:PROTON), H, charge 1, SMILES [H+]
- NADPH (MNXM738702; chebi:57783), C21H26N7O17P3, charge -4, SMILES NC(=O)C1=CN([C@@H]2O[C@H](COP(=O)([O-])OP(=O)([O-])OC[C@H]3O[C@@H](N4C=NC5=C4N=CN=C5N)[C@H](OP(=O)([O-])[O-])[C@@H]3O)[C@@H](O)[C@H]2O)C=CC1
EC numbers: 1.1.1.100 (3-oxoacyl-[acyl-carrier-protein] reductase); 1.1.1.M9

The same reaction in each source database:
- MetaCyc RXN1G-163 (cis-delta11-3-oxo-C30:1-[acyl-carrier protein] reductase): a cis-delta11-3-hydroxyC30:1-[acp] + NADP+ <= a cis-delta11-3-oxo-C30:1-[acp] + NADPH + H+
- ModelSEED rxn26571 (cis-delta11-3-oxo-C30:1-[acyl-carrier protein] reductase; RXN1G-163.c): NADPH + H+ + a cis-delta11-3-oxo-C30:1-[acp] = NADP + a cis-delta11-3-hydroxyC30:1-[acp]
- ModelSEED rxn38568 (cis-delta11-3-oxo-C30:1-[acyl-carrier protein] reductase; RXN1G-163.d): NADPH + H+ + a cis-delta11-3-oxo-C30:1-[acp] = NADP + a cis-delta11-3-hydroxyC30:1-[acp]
- ModelSEED rxn38569 (cis-delta11-3-oxo-C30:1-[acyl-carrier protein] reductase; RXN1G-163.m): NADPH + H+ + a cis-delta11-3-oxo-C30:1-[acp] = NADP + a cis-delta11-3-hydroxyC30:1-[acp]
- ModelSEED rxn38570 (cis-delta11-3-oxo-C30:1-[acyl-carrier protein] reductase; RXN1G-163.n): NADPH + H+ + a cis-delta11-3-oxo-C30:1-[acp] = NADP + a cis-delta11-3-hydroxyC30:1-[acp]
